ddx18 (ZFIN:ZDB-GENE-030131-9685)
Organism: Danio rerio
Type: Gene Ontology causal activity model

Annotated activities:
- ddx18 acts causally upstream of or within hemopoiesis [mutant phenotype: PMID 21653321]
- ddx18 acts causally upstream of or within myeloid cell differentiation [mutant phenotype: PMID 21653321]